catalpol
Mus musculus, Comparative Toxicogenomics Database, MeSH C078040

Interactions in context:
- catalpol inhibits the reaction [Galactose results in increased activity of ACHE protein] (PMID 23612000)
- catalpol inhibits the reaction [Lipopolysaccharides results in decreased expression of BCL2 protein] (PMID 37436358)
- 6-chloro-2,3,4,9-tetrahydro-1H-carbazole-1-carboxamide inhibits the reaction [catalpol inhibits the reaction [Lipopolysaccharides results in increased cleavage of CASP3 protein]] (PMID 37436358)
- catalpol inhibits the reaction [Lipopolysaccharides results in increased cleavage of CASP3 protein] (PMID 37436358)
- catalpol inhibits the reaction [Galactose results in decreased activity of CHAT protein] (PMID 23612000)
- catalpol inhibits the reaction [Galactose results in decreased expression of CHRM1 protein] (PMID 23612000)
- 6-chloro-2,3,4,9-tetrahydro-1H-carbazole-1-carboxamide inhibits the reaction [catalpol inhibits the reaction [Lipopolysaccharides results in increased expression of CST3 protein]] (PMID 37436358)
- catalpol inhibits the reaction [Lipopolysaccharides results in increased expression of CST3 protein] (PMID 37436358)
- 6-chloro-2,3,4,9-tetrahydro-1H-carbazole-1-carboxamide inhibits the reaction [catalpol inhibits the reaction [Lipopolysaccharides results in increased expression of HAVCR1 protein]] (PMID 37436358)
- catalpol inhibits the reaction [Lipopolysaccharides results in increased expression of HAVCR1 protein] (PMID 37436358)
- 6-chloro-2,3,4,9-tetrahydro-1H-carbazole-1-carboxamide inhibits the reaction [catalpol inhibits the reaction [Lipopolysaccharides results in decreased expression of HMOX1 protein]] (PMID 37436358)
- catalpol inhibits the reaction [Lipopolysaccharides results in decreased expression of HMOX1 protein] (PMID 37436358)
- catalpol inhibits the reaction [[Lipopolysaccharides co-treated with IFNG protein] results in increased activity of NOS2 protein] (PMID 23164921)
- catalpol inhibits the reaction [[Lipopolysaccharides co-treated with IFNG protein] results in increased chemical synthesis of Nitric Oxide] (PMID 23164921)
- catalpol inhibits the reaction [[Lipopolysaccharides co-treated with IFNG protein] results in increased chemical synthesis of Reactive Oxygen Species] (PMID 23164921)
- catalpol inhibits the reaction [[Lipopolysaccharides co-treated with IFNG protein] results in increased expression of NOS2 mRNA] (PMID 23164921)
- catalpol inhibits the reaction [[Lipopolysaccharides co-treated with IFNG protein] results in increased expression of PTGS2 mRNA] (PMID 23164921)
- catalpol inhibits the reaction [[Lipopolysaccharides co-treated with IFNG protein] results in increased expression of TLR4 mRNA] (PMID 23164921)
- catalpol results in decreased susceptibility to [Lipopolysaccharides co-treated with IFNG protein] (PMID 23164921)
- catalpol inhibits the reaction [Galactose results in increased expression of IL1B protein] (PMID 23612000)
- 6-chloro-2,3,4,9-tetrahydro-1H-carbazole-1-carboxamide inhibits the reaction [catalpol inhibits the reaction [Lipopolysaccharides results in increased expression of IL6 protein]] (PMID 37436358)
- catalpol inhibits the reaction [Lipopolysaccharides results in increased expression of IL6 protein] (PMID 37436358)
- 6-chloro-2,3,4,9-tetrahydro-1H-carbazole-1-carboxamide inhibits the reaction [catalpol inhibits the reaction [Lipopolysaccharides results in decreased expression of NFE2L2 protein]] (PMID 37436358)
- catalpol inhibits the reaction [Lipopolysaccharides results in decreased expression of NFE2L2 protein] (PMID 37436358)
- 6-chloro-2,3,4,9-tetrahydro-1H-carbazole-1-carboxamide inhibits the reaction [catalpol inhibits the reaction [Lipopolysaccharides results in decreased expression of SIRT1 protein]] (PMID 37436358)
- catalpol inhibits the reaction [Lipopolysaccharides results in decreased expression of SIRT1 protein] (PMID 37436358)
- 6-chloro-2,3,4,9-tetrahydro-1H-carbazole-1-carboxamide inhibits the reaction [catalpol inhibits the reaction [Lipopolysaccharides results in increased expression of TNF protein]] (PMID 37436358)
- catalpol inhibits the reaction [Galactose results in increased expression of TNF protein] (PMID 23612000)
- catalpol inhibits the reaction [Lipopolysaccharides results in increased expression of TNF protein] (PMID 37436358)

Effects on cell and tissue processes:
- 6-chloro-2,3,4,9-tetrahydro-1H-carbazole-1-carboxamide inhibits the reaction [catalpol inhibits the reaction [[Lipopolysaccharides affects creatinine metabolic process] which results in increased abundance of Creatinine]], in Serum (PMID 37436358)
- catalpol inhibits the reaction [[Lipopolysaccharides affects creatinine metabolic process] which results in increased abundance of Creatinine], in Serum (PMID 37436358)
- catalpol inhibits the reaction [[Lipopolysaccharides results in increased detection of oxidative stress] which results in increased abundance of Malondialdehyde], in Kidney (PMID 37436358)
- catalpol inhibits the reaction [Galactose affects positive regulation of cytokine production involved in inflammatory response] (PMID 23612000)
- 6-chloro-2,3,4,9-tetrahydro-1H-carbazole-1-carboxamide inhibits the reaction [catalpol inhibits the reaction [Lipopolysaccharides results in decreased superoxide dismutase activity]], in Kidney (PMID 37436358)
- catalpol inhibits the reaction [Lipopolysaccharides results in decreased superoxide dismutase activity], in Kidney (PMID 37436358)
